Protein: SLC12A3 (solute carrier family 12 member 3)
Species: Homo sapiens
Database: PhosphoSitePlus regulatory sites
Protein type: Membrane protein, integral; Membrane protein, multi-pass; Transporter; Transporter, SLC family
UniProt: P55017

Modified sites with a known effect (6):
- T55 phosphorylation: SSTFCMRtFGYNTID | domain AA_permease_N | function: activity, induced; molecular association, regulation; protein conformation | protein binding: ADD3 (disrupted) | PMID 21164023; 36792826
- T60 phosphorylation: MRTFGYNtIDVVPTY | domain AA_permease_N | function: activity, induced; molecular association, regulation; protein conformation | protein binding: ADD3 (disrupted) | PMID 18270262; 21164023; 36792826
- S73 phosphorylation: TYEHYANsTQPGEPR | domain AA_permease_N | function: activity, induced; molecular association, regulation; protein conformation | protein binding: ADD3 (disrupted) | PMID 21164023; 36792826
- K706 ubiquitylation: WLNKRKIkAFYSDVI | domain SLC12 | function: protein degradation; ubiquitination; activity, inhibited; phosphorylation | process: endocytosis, induced | note: NCC transport activity decreased. phosphorylation inhibited | PMID 29021560
- K828 ubiquitylation: IFQSEQGkKTIDIYW | domain SLC12 | function: protein degradation; ubiquitination; activity, inhibited; phosphorylation | process: endocytosis, induced | note: NCC transport activity decreased. phosphorylation inhibited | PMID 29021560
- K909 ubiquitylation: NPRAEHTkRFEDMIA | domain SLC12 | function: protein degradation; ubiquitination; activity, inhibited; phosphorylation | process: endocytosis, induced | note: NCC transport activity decreased. phosphorylation inhibited | PMID 29021560
